Relations of Homo sapiens MIR4728 in Comparative Toxicogenomics Database, through Pathway Commons

MIR4728 is affected by sodium arsenite [PMID 29207610].